Organism: Clostridium botulinum (strain 657 / Type Ba4)

Sub-pathway: 7,8-dihydroneopterin triphosphate from GTP
Step 1 of 1: GTP cyclohydrolase 1, gene folE (CLJ_B1666), UniProt C3KVW3, EC 3.5.4.16
  GTP + H2O = 7,8-dihydroneopterin 3'-triphosphate + formate + H(+) [RHEA:17473]
  Evidence for the pathway: by sequence model

Pathway: 7,8-dihydroneopterin triphosphate biosynthesis (cofactor biosynthesis) in Clostridium botulinum (strain 657 / Type Ba4).
